PPP1R3B (protein phosphatase 1 regulatory subunit 3B)
Homo sapiens, PhosphoSitePlus regulatory sites

Protein type: Protein phosphatase, regulatory subunit
UniProt: Q86XI6

Modified sites with a known effect (1):
- Y285 phosphorylation: YEKLGPYy_______ | function: molecular association, regulation | protein binding: PYGM (induced) | PMID 17870073
